MRPL15: innate immunity interactions
Curated in InnateDB. Organism: Homo sapiens.

- MRPL15 interacts with HNF1A (physical association; MRPL15 dna). chromatin immunoprecipitation assays, hepatocyte, liver, PMID 14988562